Nod2: innate immunity interactions
Curated in InnateDB. Organism: Mus musculus.

- CASP1 physically interacts with Nod2 (physical interaction). anti tag coimmunoprecipitation, kidney cell line, PMID 18511561
- Card9 physically interacts with Nod2 (physical interaction). coimmunoprecipitation, macrophage, ascites, PMID 17187069
- MAPK14 interacts with Nod2 (physical association). anti tag coimmunoprecipitation, epithelial cell, embryonic kidney cell line, PMID 19349988
- RIPK2 interacts with Nod2 (physical association). anti tag coimmunoprecipitation, epithelial cell, embryonic kidney cell line, PMID 18775659
- Ripk2 interacts with Nod2 (physical association). anti tag coimmunoprecipitation, macrophage, ascites, PMID 18775659